Potassium Iodide
Homo sapiens, Comparative Toxicogenomics Database, MeSH D011193

Potassium Iodide results in increased expression of mRNA:
- BECN1, SQSTM1 (PMID 29923297)
- DDIT3 (PMID 24231001)

Potassium Iodide results in increased expression of protein:
- BECN1, SQSTM1 (PMID 29923297)

Potassium Iodide results in decreased expression of protein:
- PTGS2 (PMID 19014992)

Interactions in context:
- 3-methyladenine inhibits the reaction [Potassium Iodide results in increased expression of BECN1 mRNA] (PMID 29923297)
- 3-methyladenine inhibits the reaction [Potassium Iodide results in increased expression of BECN1 protein] (PMID 29923297)
- Acetylcysteine inhibits the reaction [Potassium Iodide results in increased expression of BECN1 mRNA] (PMID 29923297)
- Acetylcysteine inhibits the reaction [Potassium Iodide results in increased expression of BECN1 protein] (PMID 29923297)
- Potassium Iodide inhibits the reaction [Sodium Fluoride results in increased expression of DDIT3 protein] (PMID 24231001)
- [Sodium Fluoride co-treated with Potassium Iodide] results in increased expression of DDIT3 mRNA (PMID 24231001)
- Potassium Iodide promotes the reaction [Sodium Fluoride results in increased expression of ERN1 protein] (PMID 24231001)
- [Sodium Fluoride co-treated with Potassium Iodide] results in increased expression of ERN1 mRNA (PMID 24231001)
- Potassium Iodide inhibits the reaction [Sodium Fluoride results in increased expression of HSPA5 mRNA] (PMID 24231001)
- Potassium Iodide inhibits the reaction [Sodium Fluoride results in increased expression of HSPA5 protein] (PMID 24231001)
- Potassium Iodide inhibits the reaction [Arsenic Trioxide results in increased expression of PTGS2 mRNA] (PMID 18588940)
- Potassium Iodide inhibits the reaction [Arsenic Trioxide results in increased expression of PTGS2 protein] (PMID 18588940)
- Potassium Iodide inhibits the reaction [monomethylarsonous acid results in increased expression of PTGS2 mRNA] (PMID 18588940)
- Potassium Iodide inhibits the reaction [monomethylarsonous acid results in increased expression of SOD2 protein] (PMID 18588940)
- 3-methyladenine inhibits the reaction [Potassium Iodide results in increased expression of SQSTM1 mRNA] (PMID 29923297)
- 3-methyladenine inhibits the reaction [Potassium Iodide results in increased expression of SQSTM1 protein] (PMID 29923297)
- Acetylcysteine inhibits the reaction [Potassium Iodide results in increased expression of SQSTM1 mRNA] (PMID 29923297)
- Acetylcysteine inhibits the reaction [Potassium Iodide results in increased expression of SQSTM1 protein] (PMID 29923297)
- Potassium Iodide inhibits the reaction [monomethylarsonous acid results in increased phosphorylation of SRC protein] (PMID 18588940)
- Potassium Iodide inhibits the reaction [Sodium Fluoride results in increased splicing of XBP1 mRNA] (PMID 24231001)

Effects on cell and tissue processes:
- Potassium Iodide results in increased apoptotic process, in Thyroid Gland, Epithelial Cells, Cell Line (PMID 24231001)
- Potassium Iodide results in increased apoptotic process, in Neurons, Cell Line, Tumor (PMID 29923297)
- [Sodium Fluoride co-treated with Potassium Iodide] results in increased apoptotic process, in Thyroid Gland, Epithelial Cells, Cell Line (PMID 24231001)
- Potassium Iodide results in increased autophagosome assembly, in Neurons, Cell Line, Tumor (PMID 29923297)
- 3-methyladenine inhibits the reaction [Potassium Iodide results in decreased cell growth], in Neurons, Cell Line, Tumor (PMID 29923297)
- Potassium Iodide results in decreased cell growth, in Neurons, Cell Line, Tumor (PMID 29923297)
- Potassium Iodide results in decreased cell population proliferation, in Thyroid Gland, Epithelial Cells, Cell Line (PMID 24231001)
- [Sodium Fluoride co-treated with Potassium Iodide] results in decreased cell population proliferation, in Thyroid Gland, Epithelial Cells, Cell Line (PMID 24231001)
- Potassium Iodide results in decreased glutathione biosynthetic process, in Neurons, Cell Line, Tumor (PMID 29923297)
